Cholic Acid (part 2 of 2)
Mesocricetus auratus, Comparative Toxicogenomics Database, MeSH D019826

- geraniol inhibits the reaction [[[Coconut Oil co-treated with Cholesterol, Dietary co-treated with Cholic Acid] results in increased lipid oxidation] which results in increased abundance of Lipid Peroxides], in Liver (PMID 25381951)
- geraniol inhibits the reaction [[[Coconut Oil co-treated with Cholesterol, Dietary co-treated with Cholic Acid] results in increased lipid oxidation] which results in increased abundance of Lipid Peroxides], in Heart (PMID 25381951)
- geraniol inhibits the reaction [[[Coconut Oil co-treated with Cholesterol, Dietary co-treated with Cholic Acid] results in increased lipid oxidation] which results in increased abundance of Lipid Peroxides], in Aorta (PMID 25381951)
- geraniol inhibits the reaction [[[Coconut Oil co-treated with Cholesterol, Dietary co-treated with Cholic Acid] results in increased lipid oxidation] which results in increased abundance of Thiobarbituric Acid Reactive Substances], in Liver (PMID 25381951, 26004525)
- geraniol inhibits the reaction [[[Coconut Oil co-treated with Cholesterol, Dietary co-treated with Cholic Acid] results in increased lipid oxidation] which results in increased abundance of Thiobarbituric Acid Reactive Substances], in Heart (PMID 25381951, 26004525)
- geraniol inhibits the reaction [[[Coconut Oil co-treated with Cholesterol, Dietary co-treated with Cholic Acid] results in increased lipid oxidation] which results in increased abundance of Thiobarbituric Acid Reactive Substances], in Aorta (PMID 25381951, 26004525)
- [Coconut Oil co-treated with Cholesterol, Dietary co-treated with Cholic Acid] results in increased negative regulation of glutathione peroxidase activity, in Liver (PMID 25381951)
- [Coconut Oil co-treated with Cholesterol, Dietary co-treated with Cholic Acid] results in increased negative regulation of glutathione peroxidase activity, in Heart (PMID 25381951)
- [Coconut Oil co-treated with Cholesterol, Dietary co-treated with Cholic Acid] results in increased negative regulation of glutathione peroxidase activity, in Aorta (PMID 25381951)
- geraniol inhibits the reaction [[Coconut Oil co-treated with Cholesterol, Dietary co-treated with Cholic Acid] results in increased negative regulation of glutathione peroxidase activity], in Liver (PMID 25381951)
- geraniol inhibits the reaction [[Coconut Oil co-treated with Cholesterol, Dietary co-treated with Cholic Acid] results in increased negative regulation of glutathione peroxidase activity], in Heart (PMID 25381951)
- geraniol inhibits the reaction [[Coconut Oil co-treated with Cholesterol, Dietary co-treated with Cholic Acid] results in increased negative regulation of glutathione peroxidase activity], in Aorta (PMID 25381951)
- [Coconut Oil co-treated with Cholesterol, Dietary co-treated with Cholic Acid] results in increased negative regulation of nitric oxide biosynthetic process, in Plasma (PMID 25381951)
- geraniol inhibits the reaction [[Coconut Oil co-treated with Cholesterol, Dietary co-treated with Cholic Acid] results in increased negative regulation of nitric oxide biosynthetic process], in Plasma (PMID 25381951)
- [Coconut Oil co-treated with Cholesterol, Dietary co-treated with Cholic Acid] results in increased negative regulation of superoxide dismutase activity, in Liver (PMID 25381951)
- [Coconut Oil co-treated with Cholesterol, Dietary co-treated with Cholic Acid] results in increased negative regulation of superoxide dismutase activity, in Heart (PMID 25381951)
- [Coconut Oil co-treated with Cholesterol, Dietary co-treated with Cholic Acid] results in increased negative regulation of superoxide dismutase activity, in Aorta (PMID 25381951)
- geraniol inhibits the reaction [[Coconut Oil co-treated with Cholesterol, Dietary co-treated with Cholic Acid] results in increased negative regulation of superoxide dismutase activity], in Liver (PMID 25381951)
- geraniol inhibits the reaction [[Coconut Oil co-treated with Cholesterol, Dietary co-treated with Cholic Acid] results in increased negative regulation of superoxide dismutase activity], in Heart (PMID 25381951)
- geraniol inhibits the reaction [[Coconut Oil co-treated with Cholesterol, Dietary co-treated with Cholic Acid] results in increased negative regulation of superoxide dismutase activity], in Aorta (PMID 25381951)
- [Coconut Oil co-treated with Cholesterol, Dietary co-treated with Cholic Acid] results in decreased phospholipid homeostasis, in Plasma (PMID 25218494, 26004525)
- [Coconut Oil co-treated with Cholesterol, Dietary co-treated with Cholic Acid] results in decreased phospholipid homeostasis, in Liver (PMID 25218494)
- [Coconut Oil co-treated with Cholesterol, Dietary co-treated with Cholic Acid] results in decreased phospholipid homeostasis, in Heart (PMID 25218494)
- [Coconut Oil co-treated with Cholesterol, Dietary co-treated with Cholic Acid] results in decreased phospholipid homeostasis, in Aorta (PMID 25218494)
- [[Coconut Oil co-treated with Cholesterol, Dietary co-treated with Cholic Acid] results in decreased phospholipid homeostasis] which results in increased abundance of Phospholipids, in Plasma (PMID 25218494, 26004525)
- [[Coconut Oil co-treated with Cholesterol, Dietary co-treated with Cholic Acid] results in decreased phospholipid homeostasis] which results in increased abundance of Phospholipids, in Liver (PMID 25218494)
- [[Coconut Oil co-treated with Cholesterol, Dietary co-treated with Cholic Acid] results in decreased phospholipid homeostasis] which results in increased abundance of Phospholipids, in Heart (PMID 25218494)
- [[Coconut Oil co-treated with Cholesterol, Dietary co-treated with Cholic Acid] results in decreased phospholipid homeostasis] which results in increased abundance of Phospholipids, in Aorta (PMID 25218494)
- geraniol inhibits the reaction [[Coconut Oil co-treated with Cholesterol, Dietary co-treated with Cholic Acid] results in decreased phospholipid homeostasis], in Plasma (PMID 25218494, 26004525)
- geraniol inhibits the reaction [[Coconut Oil co-treated with Cholesterol, Dietary co-treated with Cholic Acid] results in decreased phospholipid homeostasis], in Liver (PMID 25218494)
- geraniol inhibits the reaction [[Coconut Oil co-treated with Cholesterol, Dietary co-treated with Cholic Acid] results in decreased phospholipid homeostasis], in Heart (PMID 25218494)
- geraniol inhibits the reaction [[Coconut Oil co-treated with Cholesterol, Dietary co-treated with Cholic Acid] results in decreased phospholipid homeostasis], in Aorta (PMID 25218494)
- geraniol inhibits the reaction [[[Coconut Oil co-treated with Cholesterol, Dietary co-treated with Cholic Acid] results in decreased phospholipid homeostasis] which results in increased abundance of Phospholipids], in Plasma (PMID 25218494, 26004525)
- geraniol inhibits the reaction [[[Coconut Oil co-treated with Cholesterol, Dietary co-treated with Cholic Acid] results in decreased phospholipid homeostasis] which results in increased abundance of Phospholipids], in Liver (PMID 25218494)
- geraniol inhibits the reaction [[[Coconut Oil co-treated with Cholesterol, Dietary co-treated with Cholic Acid] results in decreased phospholipid homeostasis] which results in increased abundance of Phospholipids], in Heart (PMID 25218494)
- geraniol inhibits the reaction [[[Coconut Oil co-treated with Cholesterol, Dietary co-treated with Cholic Acid] results in decreased phospholipid homeostasis] which results in increased abundance of Phospholipids], in Aorta (PMID 25218494)
- [Coconut Oil co-treated with Cholesterol, Dietary co-treated with Cholic Acid] results in increased positive regulation of collagen biosynthetic process, in Liver (PMID 26004525)
- [Coconut Oil co-treated with Cholesterol, Dietary co-treated with Cholic Acid] results in increased positive regulation of collagen biosynthetic process, in Heart (PMID 26004525)
- [Coconut Oil co-treated with Cholesterol, Dietary co-treated with Cholic Acid] results in increased positive regulation of collagen biosynthetic process, in Aorta (PMID 26004525)
- geraniol inhibits the reaction [[Coconut Oil co-treated with Cholesterol, Dietary co-treated with Cholic Acid] results in increased positive regulation of collagen biosynthetic process], in Liver (PMID 26004525)
- geraniol inhibits the reaction [[Coconut Oil co-treated with Cholesterol, Dietary co-treated with Cholic Acid] results in increased positive regulation of collagen biosynthetic process], in Heart (PMID 26004525)
- geraniol inhibits the reaction [[Coconut Oil co-treated with Cholesterol, Dietary co-treated with Cholic Acid] results in increased positive regulation of collagen biosynthetic process], in Aorta (PMID 26004525)
- [Coconut Oil co-treated with Cholesterol, Dietary co-treated with Cholic Acid] results in increased positive regulation of eating behavior, in Liver (PMID 25218494)
- [Coconut Oil co-treated with Cholesterol, Dietary co-treated with Cholic Acid] results in increased positive regulation of I-kappaB kinase/NF-kappaB signaling, in Liver (PMID 26004525)
- [Coconut Oil co-treated with Cholesterol, Dietary co-treated with Cholic Acid] results in increased positive regulation of I-kappaB kinase/NF-kappaB signaling, in Heart (PMID 26004525)
- [Coconut Oil co-treated with Cholesterol, Dietary co-treated with Cholic Acid] results in increased positive regulation of I-kappaB kinase/NF-kappaB signaling, in Aorta (PMID 26004525)
- geraniol inhibits the reaction [[Coconut Oil co-treated with Cholesterol, Dietary co-treated with Cholic Acid] results in increased positive regulation of I-kappaB kinase/NF-kappaB signaling], in Liver (PMID 26004525)
- geraniol inhibits the reaction [[Coconut Oil co-treated with Cholesterol, Dietary co-treated with Cholic Acid] results in increased positive regulation of I-kappaB kinase/NF-kappaB signaling], in Heart (PMID 26004525)
- geraniol inhibits the reaction [[Coconut Oil co-treated with Cholesterol, Dietary co-treated with Cholic Acid] results in increased positive regulation of I-kappaB kinase/NF-kappaB signaling], in Aorta (PMID 26004525)
- [Coconut Oil co-treated with Cholesterol, Dietary co-treated with Cholic Acid] results in increased positive regulation of lipoprotein metabolic process, in Plasma (PMID 25218494)
- [[Coconut Oil co-treated with Cholesterol, Dietary co-treated with Cholic Acid] results in increased positive regulation of lipoprotein metabolic process] which results in decreased abundance of Cholesterol, HDL, in Plasma (PMID 25218494)
- [[Coconut Oil co-treated with Cholesterol, Dietary co-treated with Cholic Acid] results in increased positive regulation of lipoprotein metabolic process] which results in increased abundance of Cholesterol, LDL, in Plasma (PMID 25218494)
- [[Coconut Oil co-treated with Cholesterol, Dietary co-treated with Cholic Acid] results in increased positive regulation of lipoprotein metabolic process] which results in increased abundance of Cholesterol, VLDL, in Plasma (PMID 25218494)
- geraniol inhibits the reaction [[Coconut Oil co-treated with Cholesterol, Dietary co-treated with Cholic Acid] results in increased positive regulation of lipoprotein metabolic process], in Plasma (PMID 25218494)
- geraniol inhibits the reaction [[[Coconut Oil co-treated with Cholesterol, Dietary co-treated with Cholic Acid] results in increased positive regulation of lipoprotein metabolic process] which results in decreased abundance of Cholesterol, HDL], in Plasma (PMID 25218494)
- geraniol inhibits the reaction [[[Coconut Oil co-treated with Cholesterol, Dietary co-treated with Cholic Acid] results in increased positive regulation of lipoprotein metabolic process] which results in increased abundance of Cholesterol, LDL], in Plasma (PMID 25218494)
- geraniol inhibits the reaction [[[Coconut Oil co-treated with Cholesterol, Dietary co-treated with Cholic Acid] results in increased positive regulation of lipoprotein metabolic process] which results in increased abundance of Cholesterol, VLDL], in Plasma (PMID 25218494)
- [Coconut Oil co-treated with Cholesterol, Dietary co-treated with Cholic Acid] results in increased positive regulation of mast cell chemotaxis, in Aorta (PMID 26004525)
- geraniol inhibits the reaction [[Coconut Oil co-treated with Cholesterol, Dietary co-treated with Cholic Acid] results in increased positive regulation of mast cell chemotaxis], in Aorta (PMID 26004525)
- [Coconut Oil co-treated with Cholesterol, Dietary co-treated with Cholic Acid] results in increased positive regulation of organ growth, in Liver (PMID 25218494)
- [Coconut Oil co-treated with Cholesterol, Dietary co-treated with Cholic Acid] results in increased positive regulation of organ growth, in Heart (PMID 25218494)
- [Coconut Oil co-treated with Cholesterol, Dietary co-treated with Cholic Acid] results in increased positive regulation of organ growth, in Aorta (PMID 25218494)
- geraniol inhibits the reaction [[Coconut Oil co-treated with Cholesterol, Dietary co-treated with Cholic Acid] results in increased positive regulation of organ growth], in Liver (PMID 25218494)
- geraniol inhibits the reaction [[Coconut Oil co-treated with Cholesterol, Dietary co-treated with Cholic Acid] results in increased positive regulation of organ growth], in Heart (PMID 25218494)
- geraniol inhibits the reaction [[Coconut Oil co-treated with Cholesterol, Dietary co-treated with Cholic Acid] results in increased positive regulation of organ growth], in Aorta (PMID 25218494)
- [Coconut Oil co-treated with Cholesterol, Dietary co-treated with Cholic Acid] results in decreased triglyceride homeostasis, in Plasma (PMID 25218494, 25381951, 26004525)
- [Coconut Oil co-treated with Cholesterol, Dietary co-treated with Cholic Acid] results in decreased triglyceride homeostasis, in Liver (PMID 25218494)
- [Coconut Oil co-treated with Cholesterol, Dietary co-treated with Cholic Acid] results in decreased triglyceride homeostasis, in Heart (PMID 25218494)
- [Coconut Oil co-treated with Cholesterol, Dietary co-treated with Cholic Acid] results in decreased triglyceride homeostasis, in Aorta (PMID 25218494)
- [[Coconut Oil co-treated with Cholesterol, Dietary co-treated with Cholic Acid] results in decreased triglyceride homeostasis] which results in increased abundance of Triglycerides, in Plasma (PMID 25218494, 25381951, 26004525)
- [[Coconut Oil co-treated with Cholesterol, Dietary co-treated with Cholic Acid] results in decreased triglyceride homeostasis] which results in increased abundance of Triglycerides, in Liver (PMID 25218494)
- [[Coconut Oil co-treated with Cholesterol, Dietary co-treated with Cholic Acid] results in decreased triglyceride homeostasis] which results in increased abundance of Triglycerides, in Heart (PMID 25218494)
- [[Coconut Oil co-treated with Cholesterol, Dietary co-treated with Cholic Acid] results in decreased triglyceride homeostasis] which results in increased abundance of Triglycerides, in Aorta (PMID 25218494)
- geraniol inhibits the reaction [[Coconut Oil co-treated with Cholesterol, Dietary co-treated with Cholic Acid] results in decreased triglyceride homeostasis], in Plasma (PMID 25218494, 25381951, 26004525)
- geraniol inhibits the reaction [[Coconut Oil co-treated with Cholesterol, Dietary co-treated with Cholic Acid] results in decreased triglyceride homeostasis], in Liver (PMID 25218494)
- geraniol inhibits the reaction [[Coconut Oil co-treated with Cholesterol, Dietary co-treated with Cholic Acid] results in decreased triglyceride homeostasis], in Heart (PMID 25218494)
- geraniol inhibits the reaction [[Coconut Oil co-treated with Cholesterol, Dietary co-treated with Cholic Acid] results in decreased triglyceride homeostasis], in Aorta (PMID 25218494)
- geraniol inhibits the reaction [[[Coconut Oil co-treated with Cholesterol, Dietary co-treated with Cholic Acid] results in decreased triglyceride homeostasis] which results in increased abundance of Triglycerides], in Plasma (PMID 25218494, 25381951, 26004525)
- geraniol inhibits the reaction [[[Coconut Oil co-treated with Cholesterol, Dietary co-treated with Cholic Acid] results in decreased triglyceride homeostasis] which results in increased abundance of Triglycerides], in Liver (PMID 25218494)
- geraniol inhibits the reaction [[[Coconut Oil co-treated with Cholesterol, Dietary co-treated with Cholic Acid] results in decreased triglyceride homeostasis] which results in increased abundance of Triglycerides], in Heart (PMID 25218494)
- geraniol inhibits the reaction [[[Coconut Oil co-treated with Cholesterol, Dietary co-treated with Cholic Acid] results in decreased triglyceride homeostasis] which results in increased abundance of Triglycerides], in Aorta (PMID 25218494)
